Organism: Mus musculus
Source: MouseCyc (gene list; steps from MetaCyc)

Reactions in order:
1. glycerone phosphate + NAD(P)H + H+ => sn-glycerol 3-phosphate + NAD(P)+ (EC 1.1.1.94)
2. an acyl-[acyl-carrier protein] + sn-glycerol 3-phosphate => a 2-lysophosphatidate + a soluble [acyl-carrier protein] (EC 2.3.1.15)
3. a 2-lysophosphatidate + an acyl-[acyl-carrier protein] => a phosphatidate + a soluble [acyl-carrier protein] (EC 2.3.1.51)
4. CTP + a phosphatidate + H+ => a CDP-diacylglycerol + diphosphate (EC 2.7.7.41)

Genes (12): Cds2, Cds1, Lpcat4, Agpat2, Gpat4, Agpat5, Agpat3, Agpat4, Agpat1, Gpat3, Gpat2, Gpam

The pathway described above is: CDP-diacylglycerol biosynthesis II

Identifier: PWY0-1319
Pathway class: CDP-diacylglycerol Biosynthesis
Part of: superpathway of phospholipid biosynthesis II (plants); superpathway of phospholipid biosynthesis III (E. coli); phosphatidylglycerol biosynthesis I (plastidic); superpathway of cardiolipin biosynthesis (bacteria)
Linked pathways: glycerone phosphate -> glycolysis I (from glucose 6-phosphate); a CDP-diacylglycerol -> cardiolipin biosynthesis I -> phosphatidylserine and phosphatidylethanolamine biosynthesis I
Expected taxonomic range: Viridiplantae; Pseudomonadota
References: PMID 9370311, 16774646

Summary (from the reference record of this pathway):
General Background

Phospholipids are important membrane components. Most of the phospholipids belong to the category of phosphoglycerides. The simplest phosphoglycerides, which are known as phosphatidates, are composed of a glycerol molecule attached to two fatty acids and one phosphate group. The carboxyl group of each fatty acid is esterified to the hydroxyl groups on carbon-1 and carbon-2 of the glycerol molecule, while the phosphate group is attached to carbon-3 by an ester link. Phosphatidates are precursors for many phosphoglycerides found in animals, plants and yeast, including a phosphatidylinositol, an L-1-phosphatidylserine, an L-1-phosphatidylethanolamine, and a cardiolipin.

As part of the synthesis of phosphoglycerides, either the phosphatidate or the modifying compound need to be activated by CTP. In some cases, the modifying compound is activated, as in the case of choline and ethanolamine, which form CDP-choline and CDP-ethanolamine, respectively. However, in the case of other compounds, such as L-serine and myo-inositol, the phosphatidate is activated first, forming a CDP-diacylglycerol, which then reacts with the modifying compound to form the phosphoglyceride.

About This Pathway

This pathway describes the biosynthesis of a CDP-diacylglycerol in some Gram-negative bacteria (primarily the Gammaproteobacteria) as well as the chloroplasts of green plants. In this pathway the production of the intermediate a 1-acyl-sn-glycerol 3-phosphate is catalyzed by a type of the membrane-bound enzyme glycerol-3-phosphate acyltransferase that uses an acyl-[acyl-carrier protein] as the acyl donor.

Bacteria enzymes that can utilze an acyl-[acyl-carrier protein] are found only in some Gram-negative bacteria. They are encoded by the plsB gene, and can also utilize a long-chain acyl-CoA thioesters. The plasitidic enzyme can use only an acyl-[acyl-carrier protein] [PMID 9370311].

The addition of the second acyl moiety is catalyzed by 1-acylglycerol-3-phosphate O-acyltransferase. The bacterial enzyme, which is universally expressed in all bacteria, is encoded by plsC. As in the case of PlsB, it can utilize either a fatty acyl-[acp] or an acyl-CoA thioester as the acyl donor.

A pathway that describes the usage of acyl-CoA donors can be found at CDP-diacylglycerol biosynthesis I. It should be noted that most bacteria utilize a different route for the synthesis of a 1-acyl-sn-glycerol 3-phosphate, as described in CDP-diacylglycerol biosynthesis III.

More information can be found in superpathway of phospholipid biosynthesis II (plants).
